vitamin K1 oxide
Oryzias latipes, Comparative Toxicogenomics Database, MeSH C016186

Effects on cell and tissue processes:
- [bisphenol A affects vitamin K metabolic process] which results in decreased abundance of vitamin K1 oxide, in Ovary (PMID 37581432)
